Relations of Homo sapiens CABP2 in Comparative Toxicogenomics Database, through Pathway Commons
Gene-to-gene relations here were derived automatically, often by joining two papers through a shared chemical. They need not mean that one gene acts on the other.

CABP2 has its expression controlled by PPARA [PMID 19710929].
CABP2 is affected by 4,4'-sulfonyldiphenol [PMID 31601247]; benzo[a]pyrene [PMID 27901495, 30157460]; pirinixic acid [PMID 19710929]; rotenone [PMID 29955902]; valproic acid [PMID 29154799].